Regulon: PtsR regulon
Species: Bifidobacterium angulatum DSM 20098
Database: RegPrecise 3
Biological process: Carbohydrate metabolism
Regulator family: LacI
Regulator locus tag: BIFANG_00110
Regulog: PtsR - Bifidobacteriaceae
Regulator type: Transcription factor
Size: 2 genes in 2 operons
Method: comparative genomics reconstruction; positions are relative to the first gene's start codon

Regulated operons:
- ptsI. Site: CACGGAAAACGTTTACTGTT at -185 (score 6.1). Genes: ptsI (BIFANG_00108): PTS system, enzyme I.
- hpr. Site: AACAGTAAACGTTTTCCGTG at -116 (score 6.1). Genes: hpr (BIFANG_00109): Phosphotransferase system, phosphocarrier HPr protein.
